RHEA:32587: monocyclic monoterpene ketone monooxygenase

Enzyme classification: EC 1.14.13.105, monocyclic monoterpene ketone monooxygenase
Equation: (1R,4R)-dihydrocarvone + NADPH + O2 + H(+) = (3R,6R)-6-isopropenyl-3-methyloxepan-2-one + NADP(+) + H2O
Left side:
- (1R,4R)-dihydrocarvone [(+)-dihydrocarvone]: CHEBI:154; formula C10H16O, charge 0; SMILES C=C(C)[C@@H]1CC[C@@H](C)C(=O)C1
- NADPH [NADPH(4−)]: CHEBI:57783; formula C21H26N7O17P3, charge -4; SMILES NC(=O)C1=CN([C@@H]2O[C@H](COP(=O)([O-])OP(=O)([O-])OC[C@H]3O[C@@H](n4cnc5c(N)ncnc54)[C@H](OP(=O)([O-])[O-])[C@@H]3O)[C@@H](O)[C@H]2O)C=CC1
- O2 [dioxygen]: CHEBI:15379; formula O2, charge 0; SMILES O=O
- H(+) [hydron]: CHEBI:15378; formula H, charge 1; SMILES [H+]
Right side:
- (3R,6R)-6-isopropenyl-3-methyloxepan-2-one [(3R,6S)-6-isopropenyl-3-methyloxepan-2-one]: CHEBI:64230; formula C10H16O2, charge 0; SMILES C=C(C)[C@@H]1CC[C@@H](C)C(=O)OC1
- NADP(+) [NADP(3−)]: CHEBI:58349; formula C21H25N7O17P3, charge -3; SMILES NC(=O)c1ccc[n+]([C@@H]2O[C@H](COP(=O)([O-])OP(=O)([O-])OC[C@H]3O[C@@H](n4cnc5c(N)ncnc54)[C@H](OP(=O)([O-])[O-])[C@@H]3O)[C@@H](O)[C@H]2O)c1
- H2O [water]: CHEBI:15377; formula H2O, charge 0; SMILES O
Reaction SMILES (left to right): C=C(C)[C@@H]1CC[C@@H](C)C(=O)C1.NC(=O)C1=CN([C@@H]2O[C@H](COP(=O)([O-])OP(=O)([O-])OC[C@H]3O[C@@H](N4C=NC5=C4N=CN=C5N)[C@H](OP(=O)([O-])[O-])[C@@H]3O)[C@@H](O)[C@H]2O)C=CC1.O=O.[H+]>>C=C(C)[C@@H]1CC[C@@H](C)C(=O)OC1.NC(=O)C1=CC=C[N+]([C@@H]2O[C@H](COP(=O)([O-])OP(=O)([O-])OC[C@H]3O[C@@H](N4C=NC5=C4N=CN=C5N)[C@H](OP(=O)([O-])[O-])[C@@H]3O)[C@@H](O)[C@H]2O)=C1.[H]O[H]
Status: approved, chemically balanced.
Cross-references: MetaCyc RXN-9396
Specific form of: dihydrocarvone + NADPH + O2 + H(+) = 6-isopropenyl-3-methyloxepan-2-one + NADP(+) + H2O (RHEA:32583)

Literature: PMID:10832640, PMID:10769172, PMID:10224006
